Disruption of the SA signaling pathway by viral proteins
Modulation of Plant Interactions with Whitefly and Whitefly-Borne Viruses by Salicylic Acid Signaling Pathway: A Review. Shi-Xing Zhao, et al. Viruses. 2025 Jun;17(6). PMC12197700, F2

Disruption of the SA signaling pathway by viral proteins. The C4 protein of tomato yellow leaf curl virus (TYLCV) negatively regulates the SA signaling pathway by targeting CAS in chloroplast, leading to impaired SA biosynthesis. The βC1 protein encoded by tobacco curly shoot betasatellite (TbCSB) and the C2 protein encoded by TYLCV suppress the expression of SA-downstream genes by targeting NPR3 and TGA2, respectively. TbCSB βC1 inhibits NPR3 degradation by interacting with HSP90 and TYLCV C2 inhibits TGA2 transcription by targeting TCP7

Possible Homo sapiens genes, matched automatically to the figure's text: NPR1, SUMO3, NPR3, C2
